Curated chemical-gene interactions, Comparative Toxicogenomics Database
Organism: Canis lupus familiaris

Effects on cell and tissue processes:
- the compound results in increased regulation of blood pressure, in Cardiovascular System (PMID 11134656)
- the compound results in increased regulation of heart rate, in Heart (PMID 11134656)
- GR 127935 inhibits the reaction [the compound results in increased vasoconstriction], in Carotid Artery, External (PMID 8938651)
- Methysergide inhibits the reaction [the compound results in increased vasoconstriction], in Carotid Artery, External (PMID 8938651)
- the compound results in increased vasoconstriction, in Carotid Artery, External (PMID 8938651)

Compound: Sumatriptan (MeSH D018170)
